Possible Homo sapiens genes, matched automatically to the figure's text: TLR4, HMGB1, MYD88, IRAK1, IRAK4, IL1B, TRAF6, NEK7, NLRP3
Possible Mus musculus genes, matched automatically to the figure's text: Tlr4, Hmgb1, Myd88, Irak1, Irak4, Traf6, Nek7, Nlrp3

Caption: . NLRP3 inflammasome activation in skeletal muscle. Skeletal muscle cells are equipped with a functional inflammasome pathway and actively participate to the inflammatory response upon P2X7R stimulation. A two signals model is proposed for NLRP3 inflammasome activation. The Inflammasome priming (first step) is triggered by TLR 4 which in turn is activated upon binding with its cognate ligands such as extracellular matrix degradation (ECM) products and high mobility group Box 1 (HMGB1). HMGB1 is a nuclear protein that acts as a DNA chaperone in the nucleus and as a signal of tissue damage when extracellularly released. Ligand binding and conformational change that occur in the receptor lead to the recruitment of the adaptor protein MyD88, which in turn recruits IRAK4, IRAK1 and IRAK2. IRAK kinases then phosphorylate and activate the protein TRAF6, resulting in IκBα degradation and NF-κB diffusion into the cell nucleus. The nucleus of NFκB activates the transcription of NLRP3, IL-1β and IL-18. The inflammasome assembly (second step) is triggered by the eATP/P2XR7/K+ efflux. In particular, intracellular K+ efflux, caused by opening of plasma membrane channels (P2X7R included), induces the assembly of the fully active NLRP3 complex (NLRP3-ASC-NEK7-Caspase-1). Finally, caspase-1, cleaves the pro-IL1β and pro IL-18 into their mature forms.
Paper: eATP/P2X7R Axis: An Orchestrated Pathway Triggering Inflammasome Activation in Muscle Diseases. Chiara Panicucci, et al. Int J Mol Sci. 2020 Sep;21(17):5963. PMC7504480, F1
Pathway figure: eATP/P2X7R Axis: An Orchestrated Pathway Triggering Inflammasome Activation in Muscle Diseases
